Organism: Campylobacter fetus subsp. fetus (strain 82-40)

Member: tRNA (guanine-N(7)-)-methyltransferase, gene trmB (CFF8240_1218), UniProt A0RQ93, EC 2.1.1.33
  guanosine(46) in tRNA + S-adenosyl-L-methionine = N(7)-methylguanosine(46) in tRNA + S-adenosyl-L-homocysteine [RHEA:42708]
  Function: Catalyzes the formation of N(7)-methylguanine at position 46 (m7G46) in tRNA.
  Evidence for the pathway: by sequence model

Pathway: N(7)-methylguanine-tRNA biosynthesis (trna modification) in Campylobacter fetus subsp. fetus (strain 82-40).
